Motor neuron migration enabled by vangl2 Drer
Organism: Danio rerio
Type: Gene Ontology causal activity model
Gene products: vangl2

Activities:
1. activity of vangl2 [PMID 37815931]
   is causally upstream of or within convergent extension [PMID 37815931]
2. activity of vangl2 [PMID 37815931]
   is causally upstream of or within motor neuron migration [PMID 37815931]
3. activity of vangl2 [PMID 37815931]
   is causally upstream of or within embryonic heart tube left/right pattern formation [PMID 37815931]